Text mining of the figure suggests these Homo sapiens genes: MYD88, CD80, CD86, CD4

Caption: Mechanisms of cellular immunity in reversing immunosuppression for tumor therapy with T. gondii vaccination. The myeloid cells in tumor stroma are in an immunosuppressive state, resulting in the decline of antigen-presenting ability of the dendritic cells (DCs) and the subsequent low degree of immune responses. T. gondii infection in hosts or in situ of the tumor tissues can relieve this low immune response of the myeloid cells in the tumor tissues. DCs in the peripheral blood or tumor tissues can be activated, thus stimulating DC activation and changing the tumor microenvironment by secreting IL-12 to expand the signal of Th1 immune response. T. gondii antigens are powerful inducers of IL-12 production, which can trigger the expression of IL-12 through the host’s myeloid differentiation factor 88 (MyD88) signaling pathway. As a cytokine with a wide range of biological activities, IL-12 mainly acts on natural killer (NK) cells, and CD4+ and CD8+ T lymphocytes. IL-12 is not only a determinant of Th1 cell immune response, but also an angiogenesis inhibitor. Finally, CD8+T cells, NK cells, and macrophages were recruited to the tumor tissue to play the role of scavenging tumor cells together with their secreted IL-12 and IFN-γ.
Paper: Toxoplasma gondii infection possibly reverses host immunosuppression to restrain tumor growth. Jiating Chen, et al. Front Cell Infect Microbiol. 2022;12:959300. PMC9470863, F1
Pathway figure: Toxoplasma gondii infection possibly reverses host immunosuppression to restrain tumor growth
